An enzyme

[Reaction]
D-arabinose = D-ribulose

[Reactions in KEGG]
L-Fucose <=> L-Fuculose (R03163)
D-Arabinose <=> D-Ribulose (R01577)

[Substrates]
D-arabinose

[Products]
D-ribulose

[Pathways]
Pentose and glucuronate interconversions (map00040)

This enzyme is D-arabinose isomerase.
EC 5.3.1.3
Class: Isomerases > Intramolecular oxidoreductases > Interconverting aldoses and ketoses, and related compounds
Systematic name: D-arabinose aldose-ketose-isomerase
Also called: D-arabinose(L-fucose) isomerase; L-fucose isomerase; D-arabinose ketol-isomerase; arabinose isomerase (misleading)

[Comment]
Requires a divalent metal ion (the enzyme from the bacterium Escherichia coli prefers Mn2+). The enzyme binds the closed form of the sugar and catalyses ring opening to generate a form of open-chain conformation that facilitates the isomerization reaction, which proceeds via an ene-diol mechanism [3]. The enzyme catalyses the aldose-ketose isomerization of several sugars. Most enzymes also catalyse the reaction of EC 5.3.1.25, L-fucose isomerase [3]. The enzyme from the bacterium Falsibacillus pallidus also converts D-altrose to D-psicose [4]. cf. EC 5.3.1.4, L-arabinose isomerase.

[Orthologs]
L-fucose/D-arabinose isomerase (fucI, K01818): E. coli fucI

[History]
EC 5.3.1.3 created 1961, modified 2013

[References]
COHEN S. Studies on D-ribulose and its enzymatic conversion to D-arabinose. J Biol Chem 201:71-84 (1953) PMID:13044776
GREEN M and COHEN SS. Enzymatic conversion of L-fucose to L-fuculose. J Biol Chem 219:557-68 (1956) PMID:13319278
Seemann JE and Schulz GE. Structure and mechanism of L-fucose isomerase from Escherichia coli. J Mol Biol 273:256-68 (1997) PMID:9367760
Takeda K et al. X-ray structures of Bacillus pallidus d-arabinose isomerase and its complex with  l-fucitol. Biochim Biophys Acta 1804:1359-68 (2010) PMID:20123133
